Compound: 5-(4-Acetoxybut-1-ynyl)-2,2'-bithiophene
KEGG compound C04485

[Properties]
Formula: C14H12O2S2
Exact mass: 276.0279
Mol weight: 276.38

[Reactions]
5-(4-Acetoxybut-1-ynyl)-2,2'-bithiophene + H2O <=> 5-(4-Hydroxybut-1-ynyl)-2,2'-bithiophene + Acetate (R04490, EC 3.1.1.54)

[Cross-references]
PubChem: 7104
NIKKAJI: J410.277K
